Pathway figure: Analysis of altered proteins targeting the ATP-generation pathway
Paper: Mitochondrial Molecular Abnormalities Revealed by Proteomic Analysis of Hippocampal Organelles of Mice Triple Transgenic for Alzheimer Disease. Haitao Yu, et al. Front Mol Neurosci. 2018;11:74. PMC5854685, Figure 5

Caption: Analysis of altered proteins targeting the ATP-generation pathway. Dysregulated mitochondrial proteins associated with the electron transport chain (ETC). All identified hippocampal protein changes in 3xTg-AD vs. WT mice were mapped to their related WikiPathway based on the published database. Boxes are labeled with the protein name.
